KNa1.1
Class: voltage-gated ion channel
Family: Calcium- and sodium-activated potassium channels (KCa, KNa)
Genes: human KCNT1; mouse Kcnt1; rat Kcnt1

Ligands:
- Endogenous: Cl- (activator, agonist; rat; PMID 12628167)
- Endogenous: Na+ (activator, agonist; rat; PMID 12628167)
- Endogenous: Ca2+ (gating inhibitor, antagonist; rat; PMID 10196543)
- Approved drug: loxapine (activator, agonist; pEC50 5.4; human; PMID 22171093)
- Approved drug: niclosamide (activator, agonist; pEC50 5.5; human; PMID 22171093)
- Approved drug: antrafenine (channel blocker, antagonist; pIC50 5.9; human; PMID 40944494)
- Approved drug: quinidine (channel blocker, antagonist; human; PMID 24591078)
- Approved drug: quinidine (channel blocker; pIC50 4.0; rat; PMID 16876206, 14684870)
- Approved drug: bepridil (gating inhibitor; pIC50 5.0-6.0; rat; PMID 16876206)
- bithionol (activator, agonist; pEC50 5.0-6.0; rat; PMID 16876206)
- phorbol 12-myristate 13-acetate (activator, agonist; pEC50 7.0-7.3; rat; PMID 16687497)
- CPK20 (channel blocker; pIC50 6.7; human; PMID 38782404)
- PRX-2904 (channel blocker; pIC50 6.2; mouse; PMID 33859800)
- PRX-2904 (channel blocker; pIC50 7.4; human; PMID 33859800)
- VU0948578 (channel blocker; pIC50 6.2; human; PMID 38893312)
- clofilium (channel blocker, antagonist; human; PMID 23271893)
- compound I-1a [WO2025117677] (channel blocker, antagonist; pIC50 6.6; human)
- tetraethylammonium (channel blocker, antagonist, non-selective; pIC50 1.7-2.0; rat; PMID 15979166)
- Ca2+ (gating inhibitor, antagonist; pIC50 6.5; mouse; PMID 16446508)